MNXR157001: Exchange of 1-Docosahexenoylglyceroethanolamine (Delta 4, 7, 10, 13, 16, 19), Lpe (22:6)

Reaction: 1-Docosahexenoylglyceroethanolamine (Delta 4, 7, 10, 13, 16, 19), Lpe (22:6) (MNXM1093909) [side 1] = 1-Docosahexenoylglyceroethanolamine (Delta 4, 7, 10, 13, 16, 19), Lpe (22:6) (MNXM1093909) [side 2]
Mass and charge balanced. Transport between compartments.

The same reaction in each source database:
- BiGG EX_pe226_hs_e (Exchange of 1-Docosahexenoylglyceroethanolamine (Delta 4, 7, 10, 13, 16, 19), Lpe (22:6)): 1-Docosahexenoylglyceroethanolamine (Delta 4, 7, 10, 13, 16, 19), Lpe (22:6) [model boundary] = 1-Docosahexenoylglyceroethanolamine (Delta 4, 7, 10, 13, 16, 19), Lpe (22:6) [extracellular]
- BiGG PE226_HSt1e (Transport of 1-Docosahexenoylglyceroethanolamine (Delta 4, 7, 10, 13, 16, 19), Lpe (22:6), Vescicular): 1-Docosahexenoylglyceroethanolamine (Delta 4, 7, 10, 13, 16, 19), Lpe (22:6) [cytosol] = 1-Docosahexenoylglyceroethanolamine (Delta 4, 7, 10, 13, 16, 19), Lpe (22:6) [extracellular]
